Regulated operon: yrhH
Organism: Bacillus subtilis 168
Source: DBTBS 4.1

Genes
Genes Synonyms Direction Genome position Function COG ID
yrhH
- 2777877..2778419 COG2226H

Operon evidence: Genome analysis
Reference: Huang X & Helmann JD (1998), Huang X, et al. (1998)

Promoters

Binding factor Regulation Location Absolute position Binding seq.(cis-element) Experimental evidence
SigW Promoter -39:+6 2778501..2778545 TCTATTGAAACATTTTTCAATACATTGCCGTCTAGTTGGTACCTT Huang X & Helmann JD (1998): DB RG
Huang X, et al. (1998): RO
Cao M, et al. (2002): AR
SigX Promoter -39:+6 2778501..2778545 TCTATTGAAACATTTTTCAATACATTGCCGTCTAGTTGGTACCTT Huang X & Helmann JD (1998): RO
Huang X, et al. (1998): RO
Cao M, et al. (2002): AR

Terminator

Terminator sequence Absolute position Position from stop codon Free energy [kcal/mol] Downstream of
GGAAATATATCCAAGATCCTCGTATTAGGATTTGGGTATATTTTCTTAATTTTTT
     >>>>>>>>>>>>>>>      <<<<<<<<<<<<<<
2777826..2777860
17..51
-15.7
yrhH
